EC 5.6.1.2: dynein ATPase (BRENDA) (part 1 of 4)

Protein in Homo sapiens: studied in [Romac 1994, Liu 2006, Wochnik 2005, Song 2008, Driskell 2007, Sivaram 2009, Whyte 2008, Vívenes 2009, Da Costa 2016]
Natural substrates and products in Homo sapiens: ATP + H2O + a dynein associated with a microtubule at position n -> ADP + phosphate + a dynein associated with a microtubule at position n-1 (toward the minus end) [Romac 1994]; ATP + H2O + a dynein associated with a microtubule at position n -> ADP + phosphate + a dynein associated with a microtubule at position n-1 (toward the minus end) (FK506-binding proteins 51 and 52 differentially regulate dynein interaction and nuclear translocation of the glucocorticoid receptor in mammalian cells) [Wochnik 2005]
Substrates and products in Homo sapiens: ATP + H2O + a dynein associated with a microtubule at position n -> ADP + phosphate + a dynein associated with a microtubule at position n-1 (toward the minus end) [Wochnik 2005, Da Costa 2016]
Metals and ions in Homo sapiens: Mg2+ [Romac 1994]; Mg2+ (dependent on) [Vívenes 2009]
Inhibitors (-) in Homo sapiens: EDTA (ATP hydrolysis completely blocked after preincubation with 2 mM EDTA for 30 min) [Romac 1994]; VO43- (60% activity after preincubation with 0.010 mM vanadate for 30 min, vanadate acts as phosphate analog that binds to the gamma-phosphate locus in the ATP-binding site) [Romac 1994]; EDTA (in presence of 1 mM, 12% activity compared to assay without EDTA) [Vívenes 2009]; Li+ (6 mM, 72% inhibition) [Vívenes 2009]; insensitive to 2 mM ouabain, 0.001 mM oligomycin, and 0.001 mM thapsgargin [Vívenes 2009]; vanadate (inhibited by 0.01 mM, this inhibition is reversed in the presence of 1 mM norepinephrine, by reducing vanadate to oxovanadium) [Vívenes 2009]; Cd2+ (the enzyme is maximally inhibited by 25 nM free Cd2+ in the assay medium, with a K(50%) inhibition of 11.3 nM Cd2+. The decreased activity of the sperm ATPases might have a critical importance in the biochemical mechanisms underlying the decreased sperm motility of individuals exposed to Cd2+) [Da Costa 2016]
KM in Homo sapiens: 0.12 mM for ATP (asthenozoospermic samples) [Romac 1994]; 0.13 mM for ATP (normozoospermic samples) [Romac 1994]
Specific activity in Homo sapiens: 0.007 µmol/min/mg (asthenozoospermic samples) [Romac 1994]; 0.012 µmol/min/mg (asthenozoospermic samples, addition of 0.001 mM 5'-(N-ethylcarboxyamido)-adenosine) [Romac 1994]; 0.013 µmol/min/mg (asthenozoospermic samples, addition of 2 mM adenosine) [Romac 1994]; 0.013 µmol/min/mg (asthenozoospermic samples, addition of 2 mM adenosine and 50 microM dipyridamol) [Romac 1994]; 0.014 µmol/min/mg (normozoospermic samples) [Romac 1994]; 0.014 µmol/min/mg (asthenozoospermic samples, addition of 2 mM 2-deoxyadenosine) [Romac 1994]; 0.018 µmol/min/mg (normozoospermic samples, addition of 2 mM adenosine) [Romac 1994]; 0.018 µmol/min/mg (normozoospermic samples, addition of 0.001 mM 5'-(N-ethylcarboxyamido)-adenosine) [Romac 1994]; 0.018 µmol/min/mg (normozoospermic samples, addition of 2 mM adenosine and 0.05 mM dipyridamol) [Romac 1994]; 0.019 µmol/min/mg (normozoospermic samples, addition of 2 mM 2-deoxyadenosine) [Romac 1994]; the dynein-ATPase activity is significantly lower for asthenozoospermic donors as compared to normozoospermic dononors [Vívenes 2009]; 0.026 µmol/min/mg (containing 2 mM MgCl2, pH 8.0. 37°C) [Vívenes 2009]
Localisation in Homo sapiens: endosome (epidermal growth factor relocates to the cell centre in a dynein-dependent fashion, comcomitant with the sorting away of transferrin receptor, but still remains in GTPase Rab5-positive early endosome. disrupion of dynein function results in retarded recycling of transferrin from epidermal growth factor-containing endosomes, retarded loss of GTPase Rab5, and reduced endosome enlargement) [Driskell 2007]; flagellar axoneme [Da Costa 2016]
Source tissue in Homo sapiens: semen [Romac 1994]; HEK-293 cell [Wochnik 2005]; HeLa cell [Wochnik 2005, Driskell 2007, Sivaram 2009, Whyte 2008]; sperm (axenome-containg fractions, free of plasma membranes, dynein ATPase is the intracelluar motor for sperm motility, from healthy donors with either normozoospermia or asthenozoospermia, as indicated by a sperm motility lower than 50% (WHO grade a + b)) [Vívenes 2009]; spermatozoon [Da Costa 2016]
Post-translational modification in Homo sapiens: phosphoprotein (phosphorylation of dynein light chain 1 at residue S88 by p21-activated kinase disrupts its dimer formation and impairs its interaction with substrate Bcl-2 interacting mediator of cell death) [Song 2008]; phosphoprotein (light intermediate chain 1, S207) [Sivaram 2009]; phosphoprotein (phosphorylation site (T89) in the dynein intermediate chains, phosphorylation reduces binding to dynactin) [Whyte 2008]
Variants in Homo sapiens: S88A (phosphorylation-inactive mutant of dynein light chain 1. Overexpression causes apoptosis and accelerated mammary gland involution, with increased levels of Bcl-2 interacting mediator of cell death) [Song 2008]; S88E (phosphorylation mimicking active mutant, inhibits its interaction with the endogenous dynein light chain 1 as well as with Bcl-2 interacting mediator of cell death) [Song 2008]; T89A (intermediate chain, phosphorylation site) [Whyte 2008]; T89D (intermediate chain, phosphorylation site) [Whyte 2008]; T98E (intermediate chain, phosphorylation site) [Whyte 2008]
Subunits in Homo sapiens: intermediate chain: 68000 Da, SDS-PAGE [Whyte 2008]
pH optimum in Homo sapiens: 8 (assay at) [Vívenes 2009]
Temperature optimum in Homo sapiens: 37 °C (assay at) [Vívenes 2009]
Crystal structure in Homo sapiens: hanging-drop vapor diffusion method, dynein light chain Dnlc2A [Liu 2006]
Cloning in Homo sapiens: dynein light chain Dnlc2A expressed in Escherichia coli [Liu 2006]; expression in HC11 mammary epithelial cells [Song 2008]
Purification in Homo sapiens: recombinant dynein light chain Dnlc2A [Liu 2006]
Application in Homo sapiens: diagnostics (the straightforward dynein-ATPase assay can be used to obtain data of functional interest in clinical or experimental settings, to test the effect of new drugs that could inhibit dynein-ATPase actitivty and therefor sperm motility) [Vívenes 2009]
Names used in Homo sapiens: dynein [Liu 2006, Wochnik 2005]; dynein complex motor [Sivaram 2009]; dynein as chromosome motor [Whyte 2008]; dynein-ATPase [Vívenes 2009]

Protein in Bos taurus: studied in [Shimizu 1995, Belles-Isles 1986, Gagnon 1986, Mesngon 2006, Firestone 2012]
Natural substrates and products in Bos taurus: ATP + H2O + a dynein associated with a microtubule at position n -> ADP + phosphate + a dynein associated with a microtubule at position n-1 (toward the minus end) [Belles-Isles 1986, Gagnon 1986]
Substrates and products in Bos taurus: 2',3'-dideoxy-ATP + H2O + a dynein associated with a microtubule at position n -> 2',3'-dideoxy-ADP + phosphate + a dynein associated with a microtubule at position n-1 (toward the minus end) [Shimizu 1995]; 2'-dATP + H2O + a dynein associated with a microtubule at position n -> 2'-dADP + phosphate + a dynein associated with a microtubule at position n-1 (toward the minus end) [Shimizu 1995]; 3'-dATP + H2O + a dynein associated with a microtubule at position n -> 3'-dADP + phosphate + a dynein associated with a microtubule at position n-1 (toward the minus end) [Shimizu 1995]; ATP + H2O + a dynein associated with a microtubule at position n -> ADP + phosphate + a dynein associated with a microtubule at position n-1 (toward the minus end) [Shimizu 1995, Mesngon 2006, Firestone 2012]
Metals and ions in Bos taurus: Ca2+ (preference in decreasing order: Mn2+, Mg2+, Ca2+, Ni2+) [Belles-Isles 1986]; Mg2+ (chelation of Mg2+ with EDTA completely blocks ATP hydrolysis) [Belles-Isles 1986]; Mn2+ (preference in decreasing order: Mn2+, Mg2+, Ca2+, Ni2+) [Belles-Isles 1986]; Ni2+ (preference in decreasing order: Mn2+, Mg2+, Ca2+, Ni2+) [Belles-Isles 1986]; Ca2+ [Gagnon 1986]; Mn2+ [Gagnon 1986]; Ni2+ [Gagnon 1986]
Activators (+) in Bos taurus: microtubule (in presence of microtubule, dynein ATPase activity is stimulated by ca. 6fold) [Shimizu 1995]; Lis1 (stimulates the average in vitro enzymatic activity of dynein by 40%. A subpopulation of brain dynein binds Lis1. ATPase activity is substantially higher for dynein motors that interact with Lis1. It is proposed that modulation of the Lis1-dynein-interaction serves as a control point in motor regulation) [Mesngon 2006]
Inhibitors (-) in Bos taurus: AlCl3 (1 mM, complete inhibition) [Shimizu 1995]; vanadate (dynein is cleaved by UV-vanadate treatment) [Shimizu 1995]; erythro-9-[3-(2-hydroxynonyl)]adenine (1 mM, 48% inhibition) [Belles-Isles 1986]; VO43- [Belles-Isles 1986]; 2-(7-chloro-4-oxo-3,4-dihydroquinazolin-2(1H)-ylidene)-3-(2,4-dichlorophenyl)-3-oxopropanenitrile (ciliobrevin D, at 0.025 mM about 50% inhibition) [Firestone 2012]; 3-(2,4-dichlorophenyl)-3-oxo-2-(4-oxo-3,4-dihydroquinazolin-2(1H)-ylidene)propanenitrile (ciliobrevin A, at 0.1 mM more than 50% inhibition) [Firestone 2012]
KM in Bos taurus: 0.033 mM for ATP [Shimizu 1995]; 43 mM for ATP (19S sucrose gradient dynein particle) [Belles-Isles 1986]; 43 mM for ATP [Gagnon 1986]; 49 mM for ATP (12S sucrose gradient dynein particle) [Gagnon 1986]
Specific activity in Bos taurus: 0.03 µmol/min/mg (19S sucrose gradient dynein particle, substrate GTP) [Belles-Isles 1986]; 0.07 µmol/min/mg (low salt extract) [Belles-Isles 1986]; 0.09 µmol/min/mg (19S sucrose gradient dynein particle, substrate ITP) [Belles-Isles 1986]; 0.11 µmol/min/mg (19S sucrose gradient dynein particle, substrate UTP) [Belles-Isles 1986]; 0.29 µmol/min/mg (19S sucrose gradient dynein particle, substrate CTP) [Belles-Isles 1986]; 0.3 µmol/min/mg (12S sucrose gradient dynein particle) [Belles-Isles 1986]; 1.2 µmol/min/mg (19S sucrose gradient dynein particle) [Belles-Isles 1986]
Localisation in Bos taurus: cytoplasm [Shimizu 1995, Mesngon 2006, Firestone 2012]; flagellum (of sperms) [Gagnon 1986]
Source tissue in Bos taurus: brain [Shimizu 1995, Mesngon 2006, Firestone 2012]; testis [Gagnon 1986]
Subunits in Bos taurus: oligomer (alpha, 1 * 390000, 12S dynein, no clear intermediate peptides, unidentified lower weight peptides) [Gagnon 1986]; oligomer (alpha,beta, IC1,IC2, 1 * 420000 + 1 * 360000 + 1 * 140000 + 1 * 91000, unidentified lower weight peptides) [Gagnon 1986]
Molecular weight in Bos taurus: 91000 Da (alpha,beta, IC1,IC2, 1 * 420000 + 1 * 360000 + 1 * 140000 + 1 * 91000, unidentified lower weight peptides) [Gagnon 1986]; 140000 Da (alpha,beta, IC1,IC2, 1 * 420000 + 1 * 360000 + 1 * 140000 + 1 * 91000, unidentified lower weight peptides) [Gagnon 1986]; 360000 Da (alpha,beta, IC1,IC2, 1 * 420000 + 1 * 360000 + 1 * 140000 + 1 * 91000, unidentified lower weight peptides) [Gagnon 1986]; 390000 Da (alpha, 1 * 390000, 12S dynein, no clear intermediate peptides, unidentified lower weight peptides) [Gagnon 1986]; 420000 Da (alpha,beta, IC1,IC2, 1 * 420000 + 1 * 360000 + 1 * 140000 + 1 * 91000, unidentified lower weight peptides) [Gagnon 1986]
pH optimum in Bos taurus: 7 [Shimizu 1995]
pH range in Bos taurus: 6.5-9.5 (linear increase from pH 6 to pH 9, sharp peak at pH 9.5) [Belles-Isles 1986]
Purification in Bos taurus: low salt extraction, 0.1% Triton X-100, 0.1 mM PMSF, 200 mM sucrose 25 mM potassium glutamate, 1 mM dithiothreitol and 35 mM Tris-HCl, pH 7.9, 5-25% sucrose gradient [Belles-Isles 1986]
Names used in Bos taurus: dynein ATPase [Mesngon 2006]; AAA+ ATPase motor cytoplasmic dynein [Firestone 2012]

Protein in Saccharomyces cerevisiae: recombinant enzymes expressed in Escherichia coli [Takahashi 2004]; studied in [Reck-Peterson 2006, Cho 2008, Woodruff 2009, Kardon 2009, Carter 2011, Huang 2012]; DYN1 (P36022) (dynein heavy chain) [DeWitt 2015]; DYN1 (P36022) [Nicholas 2015]
Natural substrates and products in Saccharomyces cerevisiae: ATP + H2O + a dynein associated with a microtubule at position n -> ADP + phosphate + a dynein associated with a microtubule at position n-1 (toward the minus end) [Huang 2012, Nicholas 2015]; ATP + H2O + a dynein associated with a microtubule at position n -> ADP + phosphate + a dynein associated with a microtubule at position n-1 (toward the minus end) (cytoplasmic dynein is an AAA+ motor responsible for intracellular cargo transport and force generation along microtubules) [DeWitt 2015]
Substrates and products in Saccharomyces cerevisiae: ATP + H2O + a dynein associated with a microtubule at position n -> ADP + phosphate + a dynein associated with a microtubule at position n-1 (toward the minus end) (dynein moves primarily in 8 nm increments through alternating movements of its two motor domains. Dynein steps are variable in their size and direction) [Reck-Peterson 2006]; ATP + H2O + + a dynein associated with a microtubule at position n -> ADP + phosphate + alpha/beta tubulin heterodimers [Cho 2008]; ATP + H2O + a dynein associated with a microtubule at position n -> ADP + phosphate + a dynein associated with a microtubule at position n-1 (toward the minus end) (microtubule-stimulated) [Cho 2008]; ATP + H2O + a dynein associated with a microtubule at position n -> ADP + phosphate + a dynein associated with a microtubule at position n-1 (toward the minus end) (dynein contains multiple ATPase subunits, with AAA1 serving as the primary catalytic site. ATPase activity at AAA3 is also essential for robust motility. The AAA3 domain of cytoplasmic dynein acts as a switch to facilitate microtubule release) [DeWitt 2015]; ATP + H2O + a dynein associated with a microtubule at position n -> ADP + phosphate + a dynein associated with a microtubule at position n-1 (toward the minus end) (dynein is responsible for most microtubule minus-end-directed motility. Dynein contains four AAA+ ATPases per motor domain (AAA1-4). The main site of ATP hydrolysis is AAA1. ATP binding to AAA1 induces microtubule release only if AAA3 is in the posthydrolysis state) [Nicholas 2015]
Metals and ions in Saccharomyces cerevisiae: Mg2+ (required) [Huang 2012]
Activators (+) in Saccharomyces cerevisiae: microtubule-stimulated ATPase activity of GST-dynein331 kDa in the presence of Lis1 [Huang 2012]
Inhibitors (-) in Saccharomyces cerevisiae: lissencephaly protein Lis1 (the lissencephaly protein Lis1 regulates the mechanical behavior of cytoplasmic dynein, the primary minus-end-directed microtubule motor, regulatory mechanism. Rather than binding to the main ATPase site within dynein's AAA+ ring or its microtubule-binding stalk directly, dimeric Lis1 engages the interface between these elements. Lis1 causes individual dynein motors to remain attached to microtubules for extended periods, even during cycles of ATP hydrolysis that canonically induces detachment. Lis1 operates like a clutch that prevents dynein's ATPase domain from transmitting a detachment signal to its track-binding domain. The Lis1 beta propeller domain contains regulatory elements that act on dynein's motor and Lis1 alters allosteric communication between dynein's ATPase and microtubule-binding domains) [Huang 2012]
KM in Saccharomyces cerevisiae: 0.00003 mM for a dynein associated with a microtubule at position n (mutant E2488Q) [Cho 2008]; 0.00009 mM for a dynein associated with a microtubule at position n (mutant E2819Q) [Cho 2008]; 0.00059 mM for a dynein associated with a microtubule at position n [Cho 2008]; 0.0237 mM for ATP (mutant E2488Q, microtubule-stimulated) [Cho 2008]; 0.0253 mM for ATP (mutant E2819Q, microtubule-stimulated) [Cho 2008]; 0.0262 mM for ATP (microtubule-stimulated) [Cho 2008]
kcat in Saccharomyces cerevisiae: 0.3 s-1 for ATP (mutant E2488Q, basal activity) [Cho 2008]; 1.38 s-1 for ATP (mutant E2488Q, microtubule-stimulated) [Cho 2008]; 3.36 s-1 for ATP (mutant E2819Q, basal activity) [Cho 2008]; 3.74 s-1 for ATP (basal activity) [Cho 2008]; 10.6 s-1 for ATP (mutant E2819Q, microtubule-stimulated) [Cho 2008]; 14.1 s-1 for ATP (microtubule-stimulated) [Cho 2008]
Function in Saccharomyces cerevisiae: physiological function (dyneins are microtubule-based motor proteins that power ciliary beating, transport intracellular cargos, and help to construct the mitotic spindle) [Carter 2011]; evolution (the dynein ATpase belongs to the AAA+ ATPases) [Huang 2012]; dynein's architectural features make interdomain communication a central part of its mechanism and an additional potential target for regulation, overview [Huang 2012]; physiological function (conserved mechanism for dynein functions in living cells that require prolonged microtubule attachments. The lissencephaly protein Lis1 regulates the mechanical behavior of cytoplasmic dynein, the primary minus-end-directed microtubule motor, regulatory mechanism. Rather than binding to the main ATPase site within dynein's AAA+ ring or its microtubule-binding stalk directly, dimeric Lis1 engages the interface between these elements. Lis1 causes individual dynein motors to remain attached to microtubules for extended periods, even during cycles of ATP hydrolysis that canonically induces detachment. Lis1 operates like a clutch that prevents dynein's ATPase domain from transmitting a detachment signal to its track-binding domain. The Lis1 beta propeller domain contains regulatory elements that act on dynein's motor and Lis1 alters allosteric communication between dynein's ATPase and microtubule-binding domains) [Huang 2012]; physiological function (cytoplasmic dynein is an AAA+ motor responsible for intracellular cargo transport and force generation along microtubules) [DeWitt 2015]
Localisation in Saccharomyces cerevisiae: cytoplasm [Reck-Peterson 2006, DeWitt 2015, Nicholas 2015]
Variants in Saccharomyces cerevisiae: truncated mutant enzymes lacking one or more AAA ATPase associated with diverse activities modules. One AAA module is insufficient for ATP hydrolysis, and the adjacent molecule facing the ATP-binding site is necessary for ATP-hydrolyzing activity [Takahashi 2004]; R2209A (mutation in AAA1 module, reduced ATPase activity) [Takahashi 2004]; R2911A (mutation in AAA3 module, reduced ATPase activity) [Takahashi 2004]; E2488Q (mutation in nucleotide-binding domain AAA3) [Cho 2008]; E2819Q (mutation in nucleotide-binding domain AAA4) [Cho 2008]; in the presence of microtubules, the maximal ATPase rate of constructed GST-dynein331 kDa/Lis1 retains about 90% of the value for GST-dynein331 kDa alone [Huang 2012]
Subunits in Saccharomyces cerevisiae: heavy chain: ca. 470000 Da [Cho 2008]; homodimer [Nicholas 2015]
Crystal structure in Saccharomyces cerevisiae: resolution of 6 A of a functional dimer of two ca. 300 kDa motor domains of yeast cytoplasmic dynein, which are dimerized by glutathione S-transferase GST. The structure reveals an unusual asymmetric arrangement of ATPase domains and an unexpected interaction between two coiled coils the create a base for the microtubule binding domain [Carter 2011]
Cloning in Saccharomyces cerevisiae: recombinant protein [Carter 2011]
Names used in Saccharomyces cerevisiae: dynein ATPase [Cho 2008]; microtubule motor [Woodruff 2009]; dynein motor [Kardon 2009]; dynein [Carter 2011]; dynein's ATPase [Huang 2012]; Dyn1 [DeWitt 2015]

Protein in Rattus norvegicus: male sprague-dawley rats [Runnegar 1999]; studied in [Ferro 1995, Kini 2001, Chuang 2005, Ha 2008, Varma 2008, Fejtova 2009, Firestone 2012]; recombinant [Hoeoek 2005]
Natural substrates and products in Rattus norvegicus: ATP + H2O + a dynein associated with a microtubule at position n -> ADP + phosphate + a dynein associated with a microtubule at position n-1 (toward the minus end) [Runnegar 1999, Ferro 1995]; ATP + H2O + a dynein associated with a microtubule at position n -> ADP + phosphate + a dynein associated with a microtubule at position n-1 (toward the minus end) (model in which both the stalk and the extreme C terminus of the dynein heavy chain control the rate-limiting step of product release in the dynein enzymatic cycle through long range allosteric mechanisms) [Hoeoek 2005]; dynein intermediate chain isoforms define dynein populations that are selectively recruited to transport distinct cargoes. Neurotrophin receptor tyrosine kinase B signaling endosomes are transported by cytoplasmic dynein containing the neuron-specific intermediate chain-1B isoform and not by dynein containing the ubiquitous intermediate chain-2C isoform. Organelles containing tyrosine kinase B also contain dynein with intermediate chain-1 but not intermediate chain-2 isoforms [Ha 2008]
Substrates and products in Rattus norvegicus: CTP + H2O + a dynein associated with a microtubule at position n -> CDP + phosphate + a dynein associated with a microtubule at position n-1 (toward the minus end) [Ferro 1995]; GTP + H2O + a dynein associated with a microtubule at position n -> GDP + phosphate + a dynein associated with a microtubule at position n-1 (toward the minus end) [Ferro 1995]; TTP + H2O + a dynein associated with a microtubule at position n -> TDP + phosphate + a dynein associated with a microtubule at position n-1 (toward the minus end) [Ferro 1995]; UTP + H2O + a dynein associated with a microtubule at position n -> UDP + phosphate + a dynein associated with a microtubule at position n-1 (toward the minus end) [Ferro 1995]; ATP + H2O + a dynein associated with a microtubule at position n -> ADP + phosphate + a dynein associated with a microtubule at position n-1 (toward the minus end) [Chuang 2005, Hoeoek 2005, Firestone 2012]; the cytoplasmic dynein light chain Tctex-1 plays a key role in multiple steps of hippocampal neuron development, including initial neurite sprouting, axon specification, and later dendritic elaboration. The neuritogenic effects elicited by Tctex-1 are independent from its cargo adaptor role for dynein motor transport. the selective high level of Tctex-1 at the growth cone of growing axons drives fast neurite extension by modulating actin dynamics and also Rac1 activity: Tctex-1 may act as a regulatory link between the microtubule and microfilament cytoskeleton [Chuang 2005]
Activators (+) in Rattus norvegicus: phosphatidylcholine (mixture of 0.2 mg/ml phosphatidylserine and phosphatidylcholine leads to an 2.4fold increase in dynein activity) [Ferro 1995]; phosphatidylserine (mixture of 0.2 mg/ml phosphatidylserine and phosphatidylcholine leads to an 2.4fold increase in dynein activity) [Ferro 1995]
Inhibitors (-) in Rattus norvegicus: 2-(7-chloro-4-oxo-3,4-dihydroquinazolin-2(1H)-ylidene)-3-(2,4-dichlorophenyl)-3-oxopropanenitrile (ciliobrevin D) [Firestone 2012]; 3-(2,4-dichlorophenyl)-3-oxo-2-(4-oxo-3,4-dihydroquinazolin-2(1H)-ylidene)propanenitrile (ciliobrevin A) [Firestone 2012]
Specific activity in Rattus norvegicus: 0.18 µmol/min/mg (without activation) [Ferro 1995]; 0.33 µmol/min/mg (in the presence of 0.1 mg/ml phosphatidylserine and phosphatidylcholine, only ATPase activity is activated) [Ferro 1995]; 0.48 µmol/min/mg (in the presence of 0.6 mg/ml microtubules) [Ferro 1995]; separation of intermediate chains under hypertonic salt conditions leads to 4fold enhancement of ATP hydrolysis [Kini 2001]
Localisation in Rattus norvegicus: cytoplasm [Kini 2001, Chuang 2005, Hoeoek 2005, Firestone 2012]; axon (Tctex-1 is enriched in growing axons of cultured hippocampal neurons. The cytoplasmic dynein light chain Tctex-1 plays a key role in multiple steps of hippocampal neuron development, including initial neurite sprouting, axon specification, and later dendritic elaboration. The neuritogenic effects elicited by Tctex-1 are independent from its cargo adaptor role for dynein motor transport. The selective high level of Tctex-1 at the growth cone of growing axons drives fast neurite extension by modulating actin dynamics and also Rac1 activity) [Chuang 2005]
Source tissue in Rattus norvegicus: liver [Runnegar 1999]; brain (testis enzyme is about 4fold more active than brain enzyme) [Kini 2001]; testis (testis enzyme is about 4fold more active than brain enzyme) [Kini 2001]; neuron (hippocampal neuron. Tctex-1 is enriched in growing axons of cultured hippocampal neurons. The cytoplasmic dynein light chain Tctex-1 plays a key role in multiple steps of hippocampal neuron development, including initial neurite sprouting, axon specification, and later dendritic elaboration. The neuritogenic effects elicited by Tctex-1 are independent from its cargo adaptor role for dynein motor transport. The selective high level of Tctex-1 at the growth cone of growing axons drives fast neurite extension by modulating actin dynamics and also Rac1 activity) [Chuang 2005]; brain [Fejtova 2009, Firestone 2012]
Post-translational modification in Rattus norvegicus: side-chain modification (increased phosphorylation of dynein heavy and intermediate chains is associated with reduced dynein activity) [Runnegar 1999]
Variants in Rattus norvegicus: expression of green fluorescent protein/dynein intermediate chain isoforms fusion proteins in PC12 cells. Intermediate chain isoforms define dynein populations that are selectively recruited to transport distinct cargoes [Ha 2008]
Subunits in Rattus norvegicus: accessory subunits act as negative regulators of dynein heavy chain activity [Kini 2001]; dynein intermediate chain isoforms define dynein populations that are selectively recruited to transport distinct cargoes. Neurotrophin receptor tyrosine kinase B signaling endosomes are transported by cytoplasmic dynein containing the neuron-specific intermediate chain-1B isoform and not by dynein containing the ubiquitous intermediate chain-2C isoform. Organelles containing tyrosine kinase B also contain dynein with intermediate chain-1 but not intermediate chain-2 isoforms [Ha 2008]
Cloning in Rattus norvegicus: expression of green fluorescent protein/dynein intermediate chain isoforms fusion proteins in PC12 cells [Ha 2008]; dynein motor domain [Firestone 2012]
Purification in Rattus norvegicus: and separation of subunits, i.e. intermediate chains [Kini 2001]
Names used in Rattus norvegicus: dynein light chain Tctex-1 [Chuang 2005]; Tctex-1 (dynein light chain) [Chuang 2005]; dynein motor [Varma 2008]; dynein motor complex [Fejtova 2009]; AAA+ ATPase motor cytoplasmic dynein [Firestone 2012]

References:
[Shimizu 1995] Shimizu, T.; Toyoshima, Y.Y.; Edamatsu, M.; Vale, R.D. Comparison of the motile and enzymatic properties of two microtubule minus-end-directed motors, ncd and cytoplasmic dynein (1995), Biochemistry, 34, 1575-1582.
[Runnegar 1999] Runnegar, M.T.; Wei, X.; Hamm-Alvarez, S.F. Increased protein phosphorylation of cytoplasmic dynein results in impaired motor function (1999), Biochem. J., 342, 1-6.
[Ferro 1995] Ferro, K.L.; Collins, C.A. Microtubule-independent phospholipid stimulation of cytoplasmic dynein ATPase activity (1995), J. Biol. Chem., 270, 4492-4496.
[Romac 1994] Romac, P.; Zanic-Grubisic, T.; Culic, O.; Cvitkovic, P.; Flogel, M. Sperm motility and kinetics of dynein ATPase in astheno- and normozoospermic samples after stimulation with adenosine and its analogues (1994), Hum. Reprod., 9, 1474-1478.
[Belles-Isles 1986] Belles-Isles, M.; Chapeau, C.; White, D.; Gagnon, C. Isolation and characterization of dynein ATPase from bull spermatozoa (1986), Biochem. J., 240, 863-869.
[Gagnon 1986] Gagnon, C. Extraction and properties of dyneins from bull spermatozoa (1986), Methods Enzymol., 134, 318-324.
[Kini 2001] Kini, A.R.; Collins, C.A. Modulation of cytoplasmic dynein ATPase activity by the accessory subunits (2001), Cell Motil. Cytoskeleton, 48, 52-60.
[Takahashi 2004] Takahashi, Y.; Edamatsu, M.; Toyoshima, Y.Y. Multiple ATP-hydrolyzing sites that potentially function in cytoplasmic dynein (2004), Proc. Natl. Acad. Sci. USA, 101, 12865-12869.
[Liu 2006] Liu, J.F.; Wang, Z.X.; Wang, X.Q.; Tang, Q.; An, X.M.; Gui, L.L.; Liang, D.C. Crystal structure of human dynein light chain Dnlc2A: structural insights into the interaction with IC74 (2006), Biochem. Biophys. Res. Commun., 349, 1125-1129.
[Reck-Peterson 2006] Reck-Peterson, S.L.; Yildiz, A.; Carter, A.P.; Gennerich, A.; Zhang, N.; Vale, R.D. Single-molecule analysis of dynein processivity and stepping behavior (2006), Cell, 126, 335-348.
[Chuang 2005] Chuang, J.Z.; Yeh, T.Y.; Bollati, F.; Conde, C.; Canavosio, F.; Caceres, A.; Sung, C.H. The dynein light chain Tctex-1 has a dynein-independent role in actin remodeling during neurite outgrowth (2005), Dev. Cell, 9, 75-86.
[Hoeoek 2005] Hoeoek, P.; Mikami, A.; Shafer, B.; Chait, B.T.; Rosenfeld, S.S.; Vallee, R.B. Long range allosteric control of cytoplasmic dynein ATPase activity by the stalk and C-terminal domains (2005), J. Biol. Chem., 280, 33045-33054.
[Wochnik 2005] Wochnik, G.M.; Rueegg, J.; Abel, G.A.; Schmidt, U.; Holsboer, F.; Rein, T. FK506-binding proteins 51 and 52 differentially regulate dynein interaction and nuclear translocation of the glucocorticoid receptor in mammalian cells (2005), J. Biol. Chem., 280, 4609-4616.
[Mesngon 2006] Mesngon, M.T.; Tarricone, C.; Hebbar, S.; Guillotte, A.M.; Schmitt, E.W.; Lanier, L.; Musacchio, A.; King, S.J.; Smith, D.S. Regulation of cytoplasmic dynein ATPase by Lis1 (2006), J. Neurosci., 26, 2132-2139.
[Song 2008] Song, C.; Wen, W.; Rayala, S.K.; Chen, M.; Ma, J.; Zhang, M.; Kumar, R. Serine 88 phosphorylation of the 8-kDa dynein light chain 1 is a molecular switch for its dimerization status and functions (2008), J. Biol. Chem., 283, 4004-4013.
[Ha 2008] Ha, J.; Lo, K.W.; Myers, K.R.; Carr, T.M.; Humsi, M.K.; Rasoul, B.A.; Segal, R.A.; Pfister, K.K. A neuron-specific cytoplasmic dynein isoform preferentially transports TrkB signaling endosomes (2008), J. Cell Biol., 181, 1027-1039.
[Driskell 2007] Driskell, O.J.; Mironov, A.; Allan, V.J.; Woodman, P.G. Dynein is required for receptor sorting and the morphogenesis of early endosomes (2007), Nat. Cell Biol., 9, 113-120.
[Sivaram 2009] Sivaram, M.V.; Wadzinski, T.L.; Redick, S.D.; Manna, T.; Doxsey, S.J. Dynein light intermediate chain 1 is required for progress through the spindle assembly checkpoint (2009), EMBO J., 28, 902-914.
[Cho 2008] Cho, C.; Reck-Peterson, S.L.; Vale, R.D. Regulatory ATPase sites of cytoplasmic dynein affect processivity and force generation (2008), J. Biol. Chem., 283, 25839-25845.
[Varma 2008] Varma, D.; Monzo, P.; Stehman, S.A.; Vallee, R.B. Direct role of dynein motor in stable kinetochore-microtubule attachment, orientation, and alignment (2008), J. Cell Biol., 182, 1045-1054.
[Whyte 2008] Whyte, J.; Bader, J.R.; Tauhata, S.B.; Raycroft, M.; Hornick, J.; Pfister, K.K.; Lane, W.S.; Chan, G.K.; Hinchcliffe, E.H.; Vaughan, P.S.; Vaughan, K.T. Phosphorylation regulates targeting of cytoplasmic dynein to kinetochores during mitosis (2008), J. Cell Biol., 183, 819-834.
[Fejtova 2009] Fejtova, A.; Davydova, D.; Bischof, F.; Lazarevic, V.; Altrock, W.D.; Romorini, S.; Schoene, C.; Zuschratter, W.; Kreutz, M.R.; Garner, C.C.; Ziv, N.E.; Gundelfinger, E.D. Dynein light chain regulates axonal trafficking and synaptic levels of Bassoon (2009), J. Cell Biol., 185, 341-355.
[Woodruff 2009] Woodruff, J.B.; Drubin, D.G.; Barnes, G. Dynein-driven mitotic spindle positioning restricted to anaphase by She1p inhibition of dynactin recruitment (2009), Mol. Biol. Cell, 20, 3003-3011.
[Kardon 2009] Kardon, J.R.; Reck-Peterson, S.L.; Vale, R.D. Regulation of the processivity and intracellular localization of Saccharomyces cerevisiae dynein by dynactin (2009), Proc. Natl. Acad. Sci. USA, 106, 5669-5674.
[Carter 2011] Carter, A.P.; Cho, C.; Jin, L.; Vale, R.D. Crystal structure of the dynein motor domain (2011), Science, 331, 1159-1165.
[Vívenes 2009] Vívenes, C.Y.; Peralta-Arias, R.D.; Camejo, M.I.; Guerrero, K.; Fernández, V.H.; Pinero, S.; Proverbio, T.; Proverbio, F.; Marín, R. Biochemical identification of dynein-ATPase activity in human sperm (2009), Z. Naturforsch. C, 64, 747-753.
[Firestone 2012] Firestone, A.J.; Weinger, J.S.; Maldonado, M.; Barlan, K.; Langston, L.D.; ODonnell, M.; Gelfand, V.I.; Kapoor, T.M.; Chen, J.K. Small-molecule inhibitors of the AAA+ ATPase motor cytoplasmic dynein (2012), Nature, 484, 125-129.
[Huang 2012] Huang, J.; Roberts, A.J.; Leschziner, A.E.; Reck-Peterson, S.L. Lis1 acts as a clutch between the ATPase and microtubule-binding domains of the dynein motor (2012), Cell, 150, 975-986.
[Da Costa 2016] Da Costa, R.; Botana, D.; Pinero, S.; Proverbio, F.; Marin, R. Cadmium inhibits motility, activities of plasma membrane Ca(2+)-ATPase and axonemal dynein-ATPase of human spermatozoa (2016), Andrologia, 48, 464-469 .
[DeWitt 2015] DeWitt, M.A.; Cypranowska, C.A.; Cleary, F.B.; Belyy, V.; Yildiz, A. The AAA3 domain of cytoplasmic dynein acts as a switch to facilitate microtubule release (2015), Nat. Struct. Mol. Biol., 22, 73-80 .
[Nicholas 2015] Nicholas, M.P.; Berger, F.; Rao, L.; Brenner, S.; Cho, C.; Gennerich, A. Cytoplasmic dynein regulates its attachment to microtubules via nucleotide state-switched mechanosensing at multiple AAA domains (2015), Proc. Natl. Acad. Sci. USA, 112, 6371-6376 .